References for The Mycobacterial Outer Membrane Calcium Channel (CpnT) Family (TC 1.B.164)
============================================================

D'Elia, J.A. and L.A. Weinrauch. (2023). Gated Calcium Ion Channel and Mutation Mechanisms in Multidrug-Resistant Tuberculosis. Int J Mol Sci 24:.
Danilchanka, O., J. Sun, M. Pavlenok, C. Maueröder, A. Speer, A. Siroy, J. Marrero, C. Trujillo, D.L. Mayhew, K.S. Doornbos, L.E. Muñoz, M. Herrmann, S. Ehrt, C. Berens, and M. Niederweis. (2014). An outer membrane channel protein of Mycobacterium tuberculosis with exotoxin activity. Proc. Natl. Acad. Sci. USA 111: 6750-6755.
Sun, J., A. Siroy, R.K. Lokareddy, A. Speer, K.S. Doornbos, G. Cingolani, and M. Niederweis. (2015). The tuberculosis necrotizing toxin kills macrophages by hydrolyzing NAD. Nat Struct Mol Biol 22: 672-678.